irx1b (ZFIN:ZDB-GENE-010716-1)
GO-CAM causal activity model. Organism: Danio rerio.

Annotated activities:
- irx1b acts causally upstream of or within hindbrain development [genetic interaction: PMID 19152797]